# Glycerone phosphate
KEGG compound C00111
Also called: Dihydroxyacetone phosphate; 3-Hydroxy-2-oxopropyl phosphate

Properties
  Formula: C3H7O6P
  Exact mass: 169.9980
  Mol weight: 170.06

Reactions
  sn-Glycerol 3-phosphate + NAD+ <=> Glycerone phosphate + NADH + H+ (R00842, EC 1.1.1.8, 1.1.1.94)
  sn-Glycerol 3-phosphate + NADP+ <=> Glycerone phosphate + NADPH + H+ (R00844, EC 1.1.1.94)
  sn-Glycerol 3-phosphate + Oxygen <=> Glycerone phosphate + Hydrogen peroxide (R00846, EC 1.1.3.21)
  sn-Glycerol 3-phosphate + FAD <=> Glycerone phosphate + FADH2 (R00848, EC 1.1.5.3)
  sn-Glycerol 3-phosphate + Quinone <=> Glycerone phosphate + Hydroquinone (R00849, EC 1.1.5.3)
  Glycerone phosphate + H2O <=> Glycerone + Orthophosphate (R01010, EC 3.1.3.1, 3.1.3.2)
  ATP + Glycerone <=> ADP + Glycerone phosphate (R01011, EC 2.7.1.29)
  Phosphoenolpyruvate + Glycerone <=> Pyruvate + Glycerone phosphate (R01012, EC 2.7.1.121)
  Acyl-CoA + Glycerone phosphate <=> CoA + Acylglycerone phosphate (R01013, EC 2.3.1.42)
  Erythrulose 1-phosphate <=> Glycerone phosphate + Formaldehyde (R01014, EC 4.1.2.2)
  D-Glyceraldehyde 3-phosphate <=> Glycerone phosphate (R01015, EC 5.3.1.1)
  Glycerone phosphate <=> Methylglyoxal + Orthophosphate (R01016, EC 4.2.3.3)
  D-Fructose 1,6-bisphosphate <=> Glycerone phosphate + D-Glyceraldehyde 3-phosphate (R01068, EC 4.1.2.13)
  D-Tagatose 1,6-bisphosphate <=> Glycerone phosphate + D-Glyceraldehyde 3-phosphate (R01069, EC 4.1.2.40)
  beta-D-Fructose 1,6-bisphosphate <=> Glycerone phosphate + D-Glyceraldehyde 3-phosphate (R01070, EC 4.1.2.13)
  L-Xylulose 1-phosphate <=> Glycerone phosphate + Glycolaldehyde (R01785, EC 4.1.2.19)
  Sedoheptulose 1,7-bisphosphate <=> Glycerone phosphate + D-Erythrose 4-phosphate (R01829, EC 4.1.2.13)
  L-Fuculose 1-phosphate <=> Glycerone phosphate + (S)-Lactaldehyde (R02262, EC 4.1.2.17)
  L-Rhamnulose 1-phosphate <=> Glycerone phosphate + (S)-Lactaldehyde (R02263, EC 4.1.2.19)
  D-Fructose 1-phosphate <=> Glycerone phosphate + D-Glyceraldehyde (R02568, EC 4.1.2.13)
  Quinolinate + 2 H2O + Orthophosphate <=> Iminoaspartate + Glycerone phosphate (R04292, EC 2.5.1.72)
  2-Deoxy-5-keto-D-gluconic acid 6-phosphate <=> 3-Oxopropanoate + Glycerone phosphate (R05378, EC 4.1.2.29)
  sn-Glycerol 1-phosphate + NAD+ <=> Glycerone phosphate + NADH + H+ (R05679, EC 1.1.1.261)
  sn-Glycerol 1-phosphate + NADP+ <=> Glycerone phosphate + NADPH + H+ (R05680, EC 1.1.1.261)
  L-Aspartate 4-semialdehyde + Glycerone phosphate <=> 3-Amino-4-hydroxybenzoate + Orthophosphate + 2 H2O (R08650)
  sn-Glycerol 3-phosphate + Ubiquinone <=> Glycerone phosphate + Ubiquinol (R08657, EC 1.1.5.3)
  2-Amino-4,5-dihydroxy-6-oxo-7-(phosphooxy)heptanoate <=> Glycerone phosphate + L-Aspartate 4-semialdehyde (R10673, EC 4.1.2.56)
  6-Deoxy-6-sulfo-D-fructose 1-phosphate <=> Glycerone phosphate + (2S)-3-Sulfolactaldehyde (R10760, EC 4.1.2.57)
  Glycerone phosphate + Acetyl-CoA <=> 3-Hydroxy-5-phosphooxypentane-2,4-dione + CoA (R11182, EC 2.3.1.245)
  3-Dehydro-4-phospho-L-erythronate <=> Glycerone phosphate + CO2 (R11716, EC 4.1.1.104)
  3-Dehydro-4-phospho-D-erythronate <=> Glycerone phosphate + CO2 (R11717, EC 4.1.1.104)
  4-Phospho-D-threonate + NAD+ <=> Glycerone phosphate + NADH + CO2 + H+ (R11724, EC 1.1.1.408)
  4-Phospho-D-erythronate + NAD+ <=> Glycerone phosphate + CO2 + NADH + H+ (R11726, EC 1.1.1.409)
  Medium-chain 3-oxoacyl-[acyl-carrier protein] + Glycerone phosphate <=> 2-Oxo-3-(phosphooxy)propyl 3-oxoalkanoate + Acyl-carrier protein (R12289, EC 2.3.1.277)
  5-Deoxy-D-ribulose 1-phosphate <=> Glycerone phosphate + Acetaldehyde (R12612, EC 4.1.2.62)
  S-Methyl-5-thio-D-ribulose 1-phosphate <=> Glycerone phosphate + (2-Methylthio)acetaldehyde (R12613, EC 4.1.2.62)
  Apulose 4-phosphate + D-Glyceraldehyde 3-phosphate <=> D-Xylulose 5-phosphate + Glycerone phosphate (R12668, EC 2.2.1.13)
  D-Ribulose 1-phosphate <=> Glycerone phosphate + Glycolaldehyde (R12696, EC 4.1.2.17, 4.1.2.-)
  3-Oxoacyl-[acyl-carrier protein] + Glycerone phosphate <=> (4-Alkanoyl-5-oxo-2,5-dihydrofuran-3-yl)methyl phosphate + H2O + Acyl-carrier protein (R13418, EC 2.3.1.277)

Pathways
  Glycolysis / Gluconeogenesis (map00010)
  Pentose and glucuronate interconversions (map00040)
  Fructose and mannose metabolism (map00051)
  Galactose metabolism (map00052)
  Glycerolipid metabolism (map00561)
  Inositol phosphate metabolism (map00562)
  Glycerophospholipid metabolism (map00564)
  Glyoxylate and dicarboxylate metabolism (map00630)
  Propanoate metabolism (map00640)
  Methane metabolism (map00680)
  Carbon fixation in photosynthetic organisms (map00710)
  Nicotinate and nicotinamide metabolism (map00760)
  Metabolic pathways (map01100)
  Biosynthesis of secondary metabolites (map01110)
  Microbial metabolism in diverse environments (map01120)
  Carbon metabolism (map01200)
  Biosynthesis of amino acids (map01230)

Modules
  Glycolysis (Embden-Meyerhof pathway), glucose => pyruvate (M00001)
  Glycolysis, core module involving three-carbon compounds (M00002)
  Gluconeogenesis, oxaloacetate => fructose-6P (M00003)
  Reductive pentose phosphate cycle (Calvin cycle) (M00165)
  Formaldehyde assimilation, xylulose monophosphate pathway (M00344)
  Pentose bisphosphate pathway (nucleoside degradation), archaea, nucleoside/NMP => 3-PGA/glycerone phosphate (M00968)

Cross-references
  CAS: 57-04-5
  PubChem: 3411
  ChEBI: 16108
  KNApSAcK: C00007560
  PDB-CCD: 13P[PDBj]
  J-GLOBAL: J213.543D
